1,6-hexamethylene diisocyanate
Mus musculus, Comparative Toxicogenomics Database, MeSH C015262

1,6-hexamethylene diisocyanate results in increased expression of protein:
- Ifng, Il10, Il4 (PMID 12884401)

1,6-hexamethylene diisocyanate results in increased secretion of protein:
- Il13, Il4, Il5 (PMID 17693426)
